Type: protein
Organism: Homo sapiens

Curated causal relations that act on it:
MARCHF9 (E3 ubiquitin-protein ligase MARCHF9) destabilizes [this protein] by ubiquitination.
  Evidence (PMID 19457934; Homo sapiens, B-lymphocyte cell line): MARCH9, a member of the RING-CH family of transmembrane E3 ubiquitin ligases, down-regulates CD4, major histocompatibility complex-I (MHC), and ICAM-1 in lymphoid cells. To identify novel MARCH9 substrates, we used high throughput flow cytometry and quantitative mass spectrometry by stable isotope labeling by amino acids in cell culture (SILAC) to determine the differential expression of plasma membrane proteins in a MARCH9-expressing B cell line. This combined approach identified 13 potential new MARCH9 targets.

Regulated entity: IGHD
Identifier: P01880
Protein name: Immunoglobulin heavy constant delta